Organism: Porphyromonas gingivalis (strain ATCC 33277 / DSM 20709 / CIP 103683 / JCM 12257 / NCTC 11834 / 2561)

Sub-pathway: 7,8-dihydroneopterin triphosphate from GTP
Step 1 of 1: GTP cyclohydrolase 1, gene folE (PGN_0667), UniProt B2RIJ1, EC 3.5.4.16
  GTP + H2O = 7,8-dihydroneopterin 3'-triphosphate + formate + H(+) [RHEA:17473]
  Evidence for the pathway: by sequence model

Pathway: 7,8-dihydroneopterin triphosphate biosynthesis (cofactor biosynthesis) in Porphyromonas gingivalis (strain ATCC 33277 / DSM 20709 / CIP 103683 / JCM 12257 / NCTC 11834 / 2561).
